Remodeling of whole-body lipid metabolism and a diabetic-like phenotype caused by loss of CDK1 and hepatocyte division.
Source: Biofactoid, through Pathway Commons. Organism: Homo sapiens.
Genes (3): CDK1, FOXO1, PNPLA2
Pathway Commons derived these pairs by rule from the database's reactions. Any PMIDs belong to those reactions, and may not test the pair.

Binary relations derived from the pathway's reactions:
CDK1 controls phosphorylation of FOXO1 [PMID 17038621, 18356527, 18408765, 18786403, 21441927, 23469153 and 2 more].
FOXO1 controls expression of PNPLA2.